Organism: Pyrococcus horikoshii (strain ATCC 700860 / DSM 12428 / JCM 9974 / NBRC 100139 / OT-3)

Sub-pathway: FMN from riboflavin (CTP route)
Step 1 of 1: Riboflavin kinase, gene ribK (PH0660), UniProt O58393, EC 2.7.1.161
  riboflavin + CTP = CDP + FMN + H(+) [RHEA:25021]
  Cofactors: Mg(2+)
  Function: Catalyzes the CTP-dependent phosphorylation of riboflavin (vitamin B2) to form flavin mononucleotide (FMN).

Pathway: FMN biosynthesis (cofactor biosynthesis) in Pyrococcus horikoshii (strain ATCC 700860 / DSM 12428 / JCM 9974 / NBRC 100139 / OT-3).
